Source: MetaCyc pathway diagram

Processes:
1. polyketide synthase + 9 malonyl-CoA + propanoyl-CoA + 9 H+ => coenzyme A + 9 CO2 + 3,5,7,9,11,13,15,17,19-nonaoxohenicosanoyl-[acp]
   catalysed by: aclacinomycin polyketide synthase complex (AknF, AknB, AknC, AknD, aclacinomycin polyketide synthase starting unit specificity factor AknE2); daunorubicin polyketide synthase complex (DpsB, DpsC, DpsD, DpsA, DpsG)
2. 3,5,7,9,11,13,15,17,19-nonaoxohenicosanoyl-[acp] + H+ + NADPH => 9-hydroxy-3,5,7,11,13,15,17,19-octaoxohenicosanoyl-[acp] + NADP+
   catalysed by: AknA; DpsE
3. 9-hydroxy-3,5,7,11,13,15,17,19-octaoxohenicosanoyl-[acp] => polyketide synthase + 6-[3-hydroxy-2-(3,5,7-trioxononanoyl)phenyl]-3,5-dioxohexanoate + H+ + H2O
   catalysed by: DpsF; aclacinomycin polyketide synthase aromatase
4. 6-[3-hydroxy-2-(3,5,7-trioxononanoyl)phenyl]-3,5-dioxohexanoate => 2 H2O + 12-deoxyaklanoate
   catalysed by: DpsY
5. 12-deoxyaklanoate + O2 => H2O + aklanonate
   catalysed by: AknX; DauG; DnrG
6. SAM + aklanonate => methyl aklanonate + SAH
   catalysed by: DauC; AknG
7. methyl aklanonate => aklaviketone
   catalysed by: AknH; DauD
8. NADPH + aklaviketone + H+ => NADP+ + aklavinone
   catalysed by: DauE; AknU
9. dTDP-β-L-rhodosamine + aklavinone => aclacinomycin T + H+ + dTDP
   catalysed by: AknS
10. dTDP-2-deoxy-β-L-fucose + aclacinomycin T => dTDP + H+ + aclacinomycin S
   catalysed by: AknK
11. dTDP-L-rhodinose + aclacinomycin S => H+ + aclacinomycin N + dTDP
   catalysed by: AknK
12. O2 + aclacinomycin N => hydrogen peroxide + aclacinomycin A
   catalysed by: aclacinomycin oxidase [extracellular region]
13. aclacinomycin A + O2 => aclacinomycin Y + hydrogen peroxide
   catalysed by: aclacinomycin oxidase [extracellular region]

This is the pathway aclacinomycin biosynthesis

Identifier: PWY-7354
